Pathway figure: GST-MDA-7 causes PERK-dependent vacuolization and JNK pathway activation in transformed cells that leads to cell death
Paper: PERK-dependent regulation of MDA-7/IL-24-induced autophagy in primary human glioma cells. Margaret A. Park, et al. Autophagy. ;4(4):513-515. PMC2674579, Figure 1
Possible Homo sapiens genes, matched automatically to the figure's text: BID, BAX, BAD

Caption: GST-MDA-7 causes PERK-dependent vacuolization and JNK pathway activation in transformed cells that leads to cell death. Exposure to GST-MDA-7 causes a PERK-dependent activation of the JNK pathway and a PERK-dependent inactivation of the ERK1/2 pathway. Enhanced JNK pathway signaling plays a key role in the activation of pro-caspase 2, pro-caspase 4 and cathepsin B. Activation of cathepsin B promotes the cleavage/activation of the BH3 domain protein BID. Elevated JNK pathway signaling also activates BAX. Inactivation of the ERK1/2 pathway facilitates activation of BAD and BIM. Thus GST-MDA-7, via PERK signaling, promotes increased activity of at least 4 BH3 domain proteins which all act to cause mitochondrial dysfunction and ultimately promote cell killing.
